Pathway figure: DC function by SLC transporters
Paper: Solute Carrier transporters in tumor metabolism and immune modulation: implications for therapy. Jialin Zhou, et al. J Transl Med. 2026;24(NA). PMC13101115, F3
Automatic matches of the figure's words to Homo sapiens gene names (unchecked): JAK2, SLC38A2, CD36

Caption: Regulation of DC function by SLC transporters. The cytokine IL-3 activates the JAK2–STAT5 pathway, leading to transcriptional upregulation of amino acid transporters LAT1 and CD98. Glutamine uptake via SLC38A2 and fatty acid uptake via CD36 concurrently modulate DC anti-tumor activity, with CD36 additionally enhancing phagocytic capacity
